PSG3
Organism: Homo sapiens
Identifier: Q16557
Protein name: Pregnancy-specific beta-1-glycoprotein 3

Regulation collected from pathway and interaction resources:
- PRKD2 (Serine/threonine-protein kinase D2) acts on PSG3 [PhosphoPoint, SPIKE; PMID 15231748]
- KLF6 (Krueppel-like factor 6) induces transcription of PSG3 [ExTRI, TRRUST, DoRothEA confidence D; PMID 21799854]
- Binding partners, no direction known: ATF7IP [HPRD, SPIKE; PMID 15231748]; SKIL [HPRD, SPIKE; PMID 15231748]; TENT5A [HPRD, SPIKE; PMID 15231748, 16713569]

Intercellular roles and location: extracellular, ligand, secreted